Biosynthesis of U-68204 in Streptomyces sp. MG11

Organism: Streptomyces sp. MG11 (NCBI taxon 1460674)
Biosynthetic class: NRPS, Type I; PKS
Locus: LN879416.1
Annotation: completeness unknown, quality questionable, entry retired (Entry is spread over multiple contigs).

Sulfur insertion is performed by ssuJ/K/S genes located on LN879417.1

Compounds
- U-68204: C13H17NO3S, 267.0929 Da; SMILES CC[C@@]1(SC(=O)C(CC(N)=O)=C1O)\C=C(/C)C=C

References: doi:10.1039/C5SC03059e